signal-induced proliferation-associated gene 1
KEGG ortholog K08013
Symbol: SIPA1

Pathways
Rap1 signaling pathway (map04015)
Leukocyte transendothelial migration (map04670)

Genes in model organisms
Homo sapiens (human): SIPA1
Mus musculus (house mouse): Sipa1
Rattus norvegicus (rat): Sipa1

Cross-references
GO: 0005096

References
Kurachi H et al. Human SPA-1 gene product selectively expressed in lymphoid tissues is a specific GTPase-activating protein for Rap1 and Rap2. Segregate expression profiles from a rap1GAP gene product. J Biol Chem 272:28081-8 (1997) PMID:9346962
